Glycolysis in Elusimicrobium minutum (strain Pei191)

Class: Carbohydrate degradation

Sub-pathway: pyruvate from D-glyceraldehyde 3-phosphate
Step 2 of 5: Phosphoglycerate kinase, gene pgk (Emin_0616), UniProt B2KC44, EC 2.7.2.3
  (2R)-3-phosphoglycerate + ATP = (2R)-3-phospho-glyceroyl phosphate + ADP [RHEA:14801]
  Location: Cytoplasm
  Evidence for the pathway: by sequence model
Step 3 of 5: 2,3-bisphosphoglycerate-dependent phosphoglycerate mutase, gene gpmA (Emin_0287), UniProt B2KBU4, EC 5.4.2.11
  (2R)-2-phosphoglycerate = (2R)-3-phosphoglycerate [RHEA:15901]
  Evidence for the pathway: by sequence model
Step 4 of 5: Enolase, gene eno (Emin_0370), UniProt B2KBA5, EC 4.2.1.11
  (2R)-2-phosphoglycerate = phosphoenolpyruvate + H2O [RHEA:10164]
  Cofactors: Mg(2+)
  Location: Cytoplasm. Secreted. Cell surface
  Evidence for the pathway: by sequence model
